Complex: FGF1-FGFR1-ITGB3 complex
Species: Homo sapiens
Database: CORUM
Description: Results suggest that the simultaneous binding of FGFR1 and Integrin beta-3 to FGF1 occurs during FGF signaling.
Functions: fibroblast growth factor receptor signaling pathway; positive regulation of ERK1 and ERK2 cascade
Cell line: HUVEC cells
Purification: coimmunoprecipitation
Reference: PMID 20422052

Subunits (3):
- FGF1 (fibroblast growth factor 1): Fibroblast growth factor 1
- FGFR1 (fibroblast growth factor receptor 1): Fibroblast growth factor receptor 1
- ITGB3 (integrin subunit beta 3): Integrin beta-3
